Ligand: AM1710
Type: synthetic organic

Targets:
1. CB1 receptor [Cnr1] (agonist; pKi 6.4; rat; PMID 18038967)
2. CB2 receptor [Cnr2] (agonist; pKi 8.2; mouse; PMID 18038967)